A biosynthetic gene cluster
Organism: Malbranchea aurantiaca (NCBI taxon 78605)
Biosynthetic class: NRPS, Type I (release by reductive release); other ('Alkaloid')
Locus: JQ708193.1
Annotation: completeness complete, quality questionable.

Genes, in cluster order
- malA (AGA37261.1; 667 aa, - strand): flavin-dependent halogenase. role: tailoring; domains Trp_halogenase
- malB (AGA37262.1; 369 aa, + strand): prenyltransferase. role: scaffold biosynthesis; domains dmat
- malC (AGA37263.1; 264 aa, + strand): short chain dehydrogenase. role: tailoring
- malD (AGA37264.1; 336 aa, - strand): negative regulator. role: regulation
- malE (AGA37265.1; 438 aa, + strand): prenyltransferase. role: scaffold biosynthesis; domains dmat
- malF (AGA37266.1; 590 aa, - strand): oxidoreductase. role: tailoring
- malG (AGA37267.1; 2345 aa, + strand): NRPS. role: scaffold biosynthesis; domain order AMP-binding - PCP - Condensation_DCL - AMP-binding - PP-binding - TD

Assembly line
Module 0 on malG (NRPS type1): adenylation selecting proline [Structure-based inference]
Module 1 on malG (NRPS type1): condensation (LCL) - adenylation selecting tryptophan [Structure-based inference]

References: PMID 23213353

This cluster makes malbrancheamide A (MIBiG BGC0000816).

Compounds
- malbrancheamide A: C21H24ClN3O, 369.1608 Da; SMILES CC1(C)[C@@H]2C[C@]34CCCN3C[C@@]2(CC2=C1NC1=CC(Cl)=CC=C21)NC4=O; bioactivity: inhibitor; database ids npatlas:NPA04108